Organism: Homo sapiens
Source: UniProt family, family

Members (2):
- EIF2B3, EIF2B5

Category: EIF-2B gamma/epsilon subunits